# FruR regulon

Organism: Vibrio cholerae O1 biovar eltor str. N16961
Source: RegPrecise 3
Regulator type: Transcription factor
Regulation mode: repressor
Size: 4 genes in 2 operons
Method: comparative genomics reconstruction; positions are relative to the first gene's start codon

Regulated operons:
Operon fruR
  Sites: GCTGAATCGGTTCAGC at -237 (score 5.2); GCTGAATCCTTTCAGC at -110 (score 5.1); ACTGAATCGATTCAGC at -88 (score 5.2)
  fruR (VCA0519): Fructose operon transcriptional regulator FruR, LacI family
Operon fruB-fruK-fruA
  Sites: GCTGAATCGATTCAGT at -266 (score 5.6); GCTGAAAGGATTCAGC at -244 (score 5.2); GCTGAACCGATTCAGC at -117 (score 5.1)
  fruB (VCA0518): Fructose-specific phosphocarrier protein HPr (EC 2.7.1.69) / PTS system, fructose-specific IIA component (EC 2.7.1.69)
  fruK (VCA0517): 1-phosphofructokinase (EC 2.7.1.56)
  fruA (VCA0516): PTS system, fructose-specific IIB component (EC 2.7.1.69) / PTS system, fructose-specific IIC component (EC 2.7.1.69)

Biological process: Fructose utilization
Effector: Fructose-1-phosphate; Fructose-1,6-diphosphate
Regulator family: LacI
Regulator locus tag: VCA0519
Regulog: FruR - Vibrionales
